Left side:
- (3R)-3-hydroxydodecanoyl-CoA [(R)-3-hydroxylauroyl-CoA(4−)]: CHEBI:74276; formula C33H54N7O18P3S, charge -4; SMILES CCCCCCCCC[C@@H](O)CC(=O)SCCNC(=O)CCNC(=O)[C@H](O)C(C)(C)COP(=O)([O-])OP(=O)([O-])OC[C@H]1O[C@@H](n2cnc3c(N)ncnc32)[C@H](O)[C@@H]1OP(=O)([O-])[O-]
Right side:
- (2E)-dodecenoyl-CoA [trans-dodec-2-enoyl-CoA(4−)]: CHEBI:57330; formula C33H52N7O17P3S, charge -4; SMILES CCCCCCCCC/C=C/C(=O)SCCNC(=O)CCNC(=O)[C@H](O)C(C)(C)COP(=O)([O-])OP(=O)([O-])OC[C@H]1O[C@@H](n2cnc3c(N)ncnc32)[C@H](O)[C@@H]1OP(=O)([O-])[O-]
- H2O [water]: CHEBI:15377; formula H2O, charge 0; SMILES O
Reaction SMILES (left to right): CCCCCCCCC[C@@H](O)CC(=O)SCCNC(=O)CCNC(=O)[C@H](O)C(C)(C)COP(=O)([O-])OP(=O)([O-])OC[C@H]1O[C@@H](N2C=NC3=C2N=CN=C3N)[C@H](O)[C@@H]1OP(=O)([O-])[O-]>>CCCCCCCCC/C=C/C(=O)SCCNC(=O)CCNC(=O)[C@H](O)C(C)(C)COP(=O)([O-])OP(=O)([O-])OC[C@H]1O[C@@H](N2C=NC3=C2N=CN=C3N)[C@H](O)[C@@H]1OP(=O)([O-])[O-].[H]O[H]
Status: approved, chemically balanced.

Enzymes curated in Swiss-Prot (5 proteins, 4 organisms):
- Mycobacterium tuberculosis (strain ATCC 25618 / H37Rv): htdY, 3-hydroxyacyl-thioester dehydratase Y (I6YBZ8; experimental; PMID:17240207); htdX, 3-hydroxyacyl-thioester dehydratase X (O53664; experimental; PMID:20511508)
- Homo sapiens (Human): HSD17B4, Peroxisomal multifunctional enzyme type 2 (P51659; physiological direction right-to-left; curator inference; PMID:10671535, PMID:9089413)
- Mus musculus (Mouse): Hsd17b4, Peroxisomal multifunctional enzyme type 2 (P51660; physiological direction right-to-left; by similarity)
- Rattus norvegicus (Rat): Hsd17b4, Peroxisomal multifunctional enzyme type 2 (P97852; physiological direction right-to-left; by similarity)

Literature: PMID:17804795, PMID:17240207, PMID:20511508

These participants make up RHEA:44024: (3R)-3-hydroxydodecanoyl-CoA = (2E)-dodecenoyl-CoA + H2O
Gene Ontology function: GO:0080023 (2E)-enoyl-CoA hydratase activity
Specific form of: a medium-chain (3R)-hydroxyacyl-CoA = a medium-chain (2E)-enoyl-CoA + H2O (RHEA:78867)
